# LysR family transcriptional regulator, nod-box dependent transcriptional activator
KEGG ortholog K14657
Symbol: nodD

## Modules
  Nodulation (M00664)

## Functional classification
  KEGG Orthology (KO) > Brite Hierarchies > Protein families: genetic information processing > Transcription factors
  Transcription factors > Prokaryotic type > Helix-turn-helix > LysR family

## Cross-references
  COG: COG0583

## References
  Chen XC et al. Modulating DNA bending affects NodD-mediated transcriptional control in Rhizobium leguminosarum. Nucleic Acids Res 33:2540-8 (2005) PMID:15872217
